Organism: Gluconacetobacter diazotrophicus (strain ATCC 49037 / DSM 5601 / CCUG 37298 / CIP 103539 / LMG 7603 / PAl5)

Sub-pathway: CTP from UDP
Step 2 of 2: CTP synthase, gene pyrG (GDI1930), UniProt A9HJ81, EC 6.3.4.2
  UTP + L-glutamine + ATP + H2O = CTP + L-glutamate + ADP + phosphate + 2 H(+) [RHEA:26426]
  L-glutamine + H2O = L-glutamate + NH4(+) [RHEA:15889]
  UTP + NH4(+) + ATP = CTP + ADP + phosphate + 2 H(+) [RHEA:16597]
  Regulation: Allosterically activated by GTP, when glutamine is the substrate; GTP has no effect on the reaction when ammonia is the substrate. The allosteric effector GTP functions by stabilizing the protein conformation that binds the tetrahedral intermediate(s) formed during glutamine hydrolysis. Inhibited by the product CTP, via allosteric rather than competitive inhibition.
  Function: Catalyzes the ATP-dependent amination of UTP to CTP with either L-glutamine or ammonia as the source of nitrogen. Regulates intracellular CTP levels through interactions with the four ribonucleotide triphosphates.
  Evidence for the pathway: by sequence model

Pathway: CTP biosynthesis via de novo pathway (pyrimidine metabolism) in Gluconacetobacter diazotrophicus (strain ATCC 49037 / DSM 5601 / CCUG 37298 / CIP 103539 / LMG 7603 / PAl5).
